Curated chemical-gene interactions, Comparative Toxicogenomics Database
Organism: Homo sapiens

The compound results in increased expression of mRNA:
- PGR, TFF1 (PMID 23026265)

Interactions in context:
- the compound inhibits the reaction [Estradiol binds to ESR1 protein] (PMID 23026265)
- the compound inhibits the reaction [gamma-Aminobutyric Acid results in increased activity of [GABRA1 protein binds to GABRB2 protein binds to GABRG2 protein]] (PMID 26344803)

Effects on cell and tissue processes:
- the compound affects cellular calcium ion homeostasis, in Cell Line, Tumor (PMID 25900438)
- [the compound affects glutathione metabolic process] which results in decreased abundance of Glutathione, in Cell Line, Tumor (PMID 25900438)
- the compound results in increased positive regulation of apoptotic process, in Cell Line, Tumor (PMID 25900438)
- the compound affects regulation of mitochondrial membrane potential, in Cell Line, Tumor (PMID 25900438)

Compound: 1-(3-trifluoromethylphenyl)piperazine (MeSH C018406)
